Relations of Homo sapiens SHC3 in Comparative Toxicogenomics Database, through Pathway Commons
This database curates links between chemicals and genes. Its gene-to-gene pairs are inferred by rule, often only because both genes are linked to the same chemical, so the cited papers may not show a direct effect.

SHC3 has its expression controlled by INS [PMID 28628672]; NOG [PMID 27188386].
SHC3 has its state changed by ABCB1 [PMID 25728017, 28903495]; ALAD [PMID 16341691, 19515364, 20510440, 28903495, 30025905, 30081045]; ALDH2 [PMID 28212632, 28903495]; BACH1 [PMID 28903495, 36096218]; GCLM [PMID 25728017, 28903495]; GSTT1 [PMID 25728017, 28903495]; HECTD4 [PMID 28212632, 28903495]; MT2A [PMID 22005883, 28903495]; MYL2 [PMID 28212632, 28903495]; SLC11A2 [PMID 25483413, 28903495]; SLC4A7 [PMID 17687451, 28903495]; STIM1 [PMID 24953315, 28903495]; TRPC1 [PMID 24953315, 28903495]; VDR [PMID 19515364, 20692022, 23433214, 28903495].
SHC3 is affected by 2-palmitoylglycerol [PMID 37199045]; 3-isobutyl-1-methyl-7H-xanthine [PMID 28628672]; Aflatoxin B2 alpha [PMID 30157460]; Benzo[k]fluoranthene [PMID 21635667]; Indeno[1,2,3-cd]pyrene [PMID 21635667]; N(alpha)-methyl-L-tryptophan [PMID 31054353]; Resveratrol [PMID 23557933]; Silver [PMID 26551752]; aflatoxin B1 [PMID 27153756]; aristolochic acid A [PMID 33212167]; arsenite(3-) [PMID 23974009]; atrazine [PMID 22378314]; belinostat [PMID 27188386]; benzo[a]pyrene [PMID 27901495, 30157460]; bisphenol A [PMID 28628672, 29097150, 29275510, 31601247]; bisphenol F [PMID 28628672]; carbamazepine [PMID 25979313]; dexamethasone [PMID 25047013, 28628672]; dioxygen [PMID 26516004]; dorsomorphin [PMID 27188386]; doxorubicin [PMID 29803840]; entinostat [PMID 26272509]; fulvestrant [PMID 31601247]; genistein [PMID 22228119]; indometacin [PMID 28628672].
SHC3 is affected by lead(0) [PMID 28903495]; mercury dibromide [PMID 27188386]; methylmercury chloride [PMID 28001369]; nickel atom [PMID 24768652]; ouabain [PMID 28795476]; panobinostat [PMID 27188386]; paracetamol [PMID 22230336]; phenylmercury acetate [PMID 26272509, 27188386]; poly(ethylene glycol) [PMID 24888373]; rotenone [PMID 29955902]; sodium arsenite [PMID 25879800]; temozolomide [PMID 31758290]; tetraphene [PMID 21635667]; valproic acid [PMID 23179753, 24383497, 28001369, 29427782].